Pathway figure: BMSC-Exos ameliorate other CVDs
Paper: Exosome-mediated crosstalk between the cardiovascular and musculoskeletal systems: Mechanisms and therapeutic potential (Review). Qingchen Li, et al. Int J Mol Med. 2025 Sep;56(3). PMC12236749, F5
Text mining of the figure suggests these Homo sapiens genes: RAC1, KLF4, FOXO1, TLR4, HMGB1, NLRP3, IGF2BP1, SMOC2, CTNNB1

Caption: BMSC-Exos ameliorate other CVDs. (A) BMSC-Exos alleviate DIC. miR-96 carried by BMSC-Exos targets and inhibits the Rac1/NF-κB signaling axis, suppressing oxidative stress and inflammation. lncRNA MSTRG.58791.2 in BMSC-Exos can inhibit inflammation. BMSC-Exos can also regulate the PI3K/AKT/FOXO1 and HMGB1/TLR4/NLRP3 pathways, reducing GSDMD expression and inhibiting DOX-induced CMCs pyroptosis and oxidative stress. lncRNA GHET1 in BMSC-Exos targets IGF2BP1 to reduce NLRP3 mRNA stability, ameliorating DOX-induced CMCs pyroptosis. (B) BMSC-Exos mitigate HF. BMSC-Exos can exert anti-fibrotic effects, inhibit CMCs hypertrophy and suppress inflammation by inducing myofibroblast senescence, inhibiting the Hippo-YAP signaling axis, or enhancing KLF4 expression. (C) BMSC-Exos improve AF. Nrf2-overexpressing BMSC-Exos can reduce cardiac fibrosis through the Nrf2/HO-1 pathway. miR-148a carried by BMSC-Exos targets and binds to SMOC2 mRNA to inhibit its expression, thereby suppressing CMCs apoptosis. (D) BMSC-Exos alleviate sepsis-induced myocardial dysfunction. CircRTN4, miR-34a-5p and miR-141 carried by BMSC-Exos can inhibit CMCs apoptosis by interacting with miR-497-5p to upregulate MG53, regulating the HMGB1/AMPK signaling pathway to reduce CMCs pyroptosis and binding and inhibiting PTEN expression to activate the β-catenin signaling axis, thereby alleviating inflammation and CMCs apoptosis. BMSC-Exos, bone marrow mesenchymal stem cell-derived exosomes; CVDs, cardiovascular diseases; DIC, doxorubicin-induced cardiomyopathy; miR/miRNA, microRNA; Rac1, ras-related C3 botulinum toxin substrate 1; NF-κB, nuclear factor-κB; lncRNA, long non-coding RNA; PI3K, phosphatidylinositol 3-kinase; AKT, protein kinase B; FOXO1, forkhead box transcription factor 1; HMGB1, high mobility group box 1; TLR4, toll-like receptor 4; NLRP3, nucleotide-binding domain and leucine-rich repeat pyrin domain-containing-3; GSDMD, gasdermin-D; DOX, doxorubicin; CMCs, cardiomyocytes; IGF2BP1, insulin-like growth factor 2 mRNA-binding protein 1; HF, heart failure; KLF4, Krüppel-like factor 4; AF, atrial fibrillation; Nrf2, nuclear factor erythroid 2-related factor 2; HO-1, heme oxygenase-1; SMOC2, secreted modular calcium-binding protein 2; circRNA, circular RNA; MG53, mitsugumin 53; AMPK, AMP-activated protein kinase; PTEN, phosphatase and tensin homolog deleted on chromosome ten
